MNXR112748: reaction in the MetaNetX namespace

Reaction: acetyl-CoA (MNXM1104266) + an oxidized ferredoxin [iron-sulfur] cluster (MNXM178) + Co(I) corrinoid protein (MNXM5691) + H2O (WATER) = CO2 (MNXM13) + a reduced ferredoxin [iron-sulfur] cluster (MNXM169) + Methyl-Co(III) corrinoid protein (MNXM5822) + CoA (MNXM727276)
Not balanced or not checked.
Compounds:
- acetyl-CoA (MNXM1104266; chebi:57288), C23H34N7O17P3S, charge -4, SMILES CC(=O)SCCNC(=O)CCNC(=O)[C@H](O)C(C)(C)COP(=O)([O-])OP(=O)([O-])OC[C@H]1O[C@@H](N2C=NC3=C2N=CN=C3N)[C@H](O)[C@@H]1OP(=O)([O-])[O-]
- an oxidized ferredoxin [iron-sulfur] cluster (MNXM178; metacycM:Oxidized-ferredoxins), Fe2S2*8, charge 2, SMILES [*][*][Fe+3]1([*][*])[S-2][Fe+3]([*][*])([*][*])[S-2]1
- Co(I) corrinoid protein (MNXM5691; keggC:C06021), C19CoN4*21, charge 0, SMILES [*]/C1=C2/N=C(/C([*])=C3\N=C(/C([*])=C4\N([Co])C([*])(C([*])([*])C4([*])[*])C4([*])N=C1C([*])([*])C4([*])[*])C([*])([*])C3([*])[*])C([*])([*])C2([*])[*]
- H2O (WATER; mnx:WATER), H2O, charge 0, SMILES [H]O[H]
- CO2 (MNXM13; chebi:16526), CO2, charge 0, SMILES O=C=O
- a reduced ferredoxin [iron-sulfur] cluster (MNXM169; metacycM:Reduced-ferredoxins), Fe2S2*8, charge 1, SMILES [*][*][Fe+2]1([*][*])[S-2][Fe+3]([*][*])([*][*])[S-2]1
- Methyl-Co(III) corrinoid protein (MNXM5822; keggC:C06020), C20H3CoN4*21, charge 1, SMILES [*]/C1=C2/N=C(/C([*])=C3\N=C(/C([*])=C4\N([Co+]C)C([*])(C([*])([*])C4([*])[*])C4([*])N=C1C([*])([*])C4([*])[*])C([*])([*])C3([*])[*])C([*])([*])C2([*])[*]
- CoA (MNXM727276; chebi:57287), C21H32N7O16P3S, charge -4, SMILES CC(C)(COP(=O)([O-])OP(=O)([O-])OC[C@H]1O[C@@H](N2C=NC3=C2N=CN=C3N)[C@H](O)[C@@H]1OP(=O)([O-])[O-])[C@@H](O)C(=O)NCCC(=O)NCCS
EC numbers: 1.2.7.4 (anaerobic carbon-monoxide dehydrogenase); 2.3.1.169 (CO-methylating acetyl-CoA synthase)

The same reaction in each source database:
- KEGG R09317: Methyl-Co(III) corrinoid protein + CoA + CO2 + Reduced ferredoxin <=> Acetyl-CoA + Co(I) corrinoid protein + H2O + Oxidized ferredoxin
- ModelSEED rxn39948: CoA + CO2 + H+ + Reducedferredoxin + Methylcorrinoid = H2O + Acetyl-CoA + Oxidizedferredoxin + Corrinoid
